a [beta-tubulin]-(alpha-L-glutamyl-gamma-L-glutamyl)-L-glutamate (cpd45098) in ModelSEED biochemistry

formula C15H19N3O9R2, charge -2; SMILES *[NH2+][C@@H](CCC(=O)N[C@@H](CCC(=O)[O-])C(=O)N[C@@H](CCC(=O)[O-])C(=O)[O-])C(*)=O

MetaCyc Beta-tubulin-a-Glu-g-Glu-Glu

Formed in:
- ATP + L-Glutamate + gamma-L-glutamyl-L-glutamate residue <=> ADP + Phosphate + H+ + a [beta-tubulin]-(alpha-L-glutamyl-gamma-L-glutamyl)-L-glutamate (rxn58972)
Consumed in:
- ATP + L-Glutamate + a [beta-tubulin]-(alpha-L-glutamyl-gamma-L-glutamyl)-L-glutamate <=> ADP + Phosphate + H+ + a [beta-tubulin]-(gamma-(poly-alpha-L-glutamyl)-L-glutamyl)-L-glutamate (rxn60051)